Organism: Homo sapiens
Source: TRRUST v2
Content: regulatory links found by sentence-based text mining and checked by hand

Activated targets (1):
- EGR1 (early growth response 1): PMID 23029358

Repressed targets (2):
- HEY1 (hes related family bHLH transcription factor with YRPW motif 1): PMID 18503747
- TNFRSF12A (TNF receptor superfamily member 12A): PMID 18503747

Transcription factor: MAML1 (mastermind like transcriptional coactivator 1)
